MNXR133258: tryptophan alpha,beta-oxidase

Reaction: alpha,beta-Didehydrotryptophanamide + H2O2 = L-tryptophanamide + O2
Not balanced or not checked.
Compounds:
- alpha,beta-Didehydrotryptophanamide (MNXM166928; sabiorkM:21301)
- H2O2 (MNXM732620; chebi:16240), H2O2, charge 0, SMILES [H]OO[H]
- L-tryptophanamide (MNXM4646; chebi:57803), C11H14N3O, charge 1, SMILES NC(=O)[C@@H]([NH3+])CC1=CNC2=C1C=CC=C2
- O2 (MNXM735438; chebi:15379), O2, charge 0, SMILES O=O
EC numbers: 1.3.3.10 (tryptophan alpha,beta-oxidase)

The same reaction in each source database:
- SABIO-RK 7183: O2 + L-Tryptophanamide = H2O2 + alpha,beta-Didehydrotryptophanamide
